Reaction: nogalaviketone = NAME
Mass and charge balanced.

The same reaction in each source database:
- ModelSEED: NAME = Nogalaviketone

Names: R09328; nogalonic acid methyl ester cyclase
EC numbers: 5.5.1.26 (nogalonic acid methyl ester cyclase)
Source identifiers: ModelSEED rxn16169
MetaNetX MNXR196245
